Updating on the Dual Role of Salivary Gland Epithelial Cell (SGEC) in Sjögren’s Disease
Updating on the Dual Role of Salivary Gland Epithelial Cell (SGEC) in Sjögren’s Disease. Wen Zhu, et al. J Inflamm Res. 2025;18(NA). PMC11881760, F3

PRR signaling pathway are involved in the activation of inflammatory signaling pathways in SGEC

Possible Homo sapiens genes, matched automatically to the figure's text: TLR4, AIM2, NLRP3, MYD88, CGAS, STAT3, IRF3
